Candidate Homo sapiens genes, from OCR of the figure and alias matching: CAT, CAMK4, CREB1

Caption: Orthologs in learning and memory pathway downregulated in common between Aplysia SN aging and FL LOAD. See Fig. caption for diagram description. Commonly downregulated genes included major kinases of CREB1 (PKA, CAMK4, MEK1) and ELAV4, which stabilizes mRNAs of CREB1 target genes. This suggests that CREB1 signaling disruption is a common cause of cognitive impairment in Aplysia SN and LOAD
Paper: Aplysia Neurons as a Model of Alzheimer’s Disease: Shared Genes and Differential Expression. Nicholas S. Kron, et al. J Mol Neurosci. 2022;72(2):287-302. PMC8840921, F3
Pathway figure: Aplysia Neurons as a Model of Alzheimer’s Disease: Shared Genes and Differential Expression
